A KEGG reference pathway (all organisms)

Orthologs on the map:
* dystroglycan 1 (DAG1, K06265): human DAG1
* transferrin receptor (TFRC, CD71, K06503): human TFRC
* lysosomal-associated membrane protein 1/2 (LAMP1_2, CD107, K06528): human LAMP1, LAMP2
* C-type lectin domain family 4 member L/M (CLEC4L_M, DC-SIGN, K06563): human CLEC4M, CD209
* neuropilin 2 (NRP2, K06819): human NRP2
* myosin heavy chain 9/10/11/14 (MYH9s, K10352): human MYH15, MYH1, MYH2, MYH3, MYH4, MYH6, MYH7, MYH8, MYH9, MYH10, MYH11, MYH7B, MYH14, MYH13; budding yeast MYO1
* protocadherin delta 1 (PCDHD1, K16498): human PCDH11X, PCDH1, PCDH7, PCDH9, PCDH20, PCDH11Y
* Old World arenavirus glycoprotein (GPC, K24320)
* New World clade B/D arenavirus glycoprotein (GPC, K24321)
* Orthohantavirus envelopment polyprotein (GP, K24571)
* Orthobunyavirus envelopment polyprotein (GP, K24572)
* Orthonairovirus envelopment polyprotein (GP, K24573)
* Phenuiviridae envelopment polyprotein (GP, K24859)
* New World clade B arenavirus glycoprotein GP1 (GP1, K25122)
* Old World arenavirus glycoprotein GP1 (GP1, K25125)
* Mammarenavirus nucleoprotein (N, K25301) [EC 3.1.13.-]
* Mammarenavirus RING finger protein Z (Z, K25302)
* Mammarenavirus RNA-directed RNA polymerase L (L, K25303) [EC 2.7.7.48, 3.1.-.-]
* Mammarenavirus glycoprotein GP2 (GP2, K25319)
* Peribunyaviridae RNA-directed RNA polymerase L (L, K25345) [EC 2.7.7.48, 3.1.-.-]
* Orthobunyavirus nucleoprotein (N, K25346)
* Orthonairovirus RNA-dependent RNA polymerase L (L, K25347) [EC 2.7.7.48, 3.4.19.12]
* Orthonairovirus nucleoprotein (N, K25348)
* Hantaviridae RNA-directed RNA polymerase L (L, K26134) [EC 2.7.7.48, 3.1.-.-]
* Hantaviridae nucleoprotein (N, K26526) [EC 3.1.-.-]
* Phenuiviridae RNA-directed RNA polymerase L (L, K26694) [EC 2.7.7.48, 3.1.-.-]
* Phenuiviridae nucleocapsid protein (NP, K26695)
* Bandavirus non-structural protein NS-S (NSs, K27943)
* Phlebovirus non-structural protein NS-S (NSs, K27944)
* Orthobunyavirus non-structural protein NS-S (NSs, K27945)
* Orthohantavirus non-structural protein NS-S (NSs, K27946)

Name of this pathway: Virion - Lassa virus and SFTS virus
KEGG reference pathway map03273
Class: Genetic Information Processing > Information processing in viruses

Cross-references:
* PDB: 5I72 3R3L 5VK2 6L42 8I4T 7X6W

References:
* Hastie KM et al. Crystal Structure of the Oligomeric Form of Lassa Virus Matrix Protein Z. J Virol 90:4556-62 (2016) doi:10.1128/JVI.02896-15
* Brunotte L et al. Structure of the Lassa virus nucleoprotein revealed by X-ray crystallography, small-angle X-ray scattering, and electron microscopy. J Biol Chem 286:38748-38756 (2011) doi:10.1074/jbc.M111.278838
* Hastie KM et al. Structural basis for antibody-mediated neutralization of Lassa virus. Science 356:923-928 (2017) doi:10.1126/science.aam7260
* Wang P et al. Structure of severe fever with thrombocytopenia syndrome virus L protein elucidates the mechanisms of viral transcription initiation. Nat Microbiol 5:864-871 (2020) doi:10.1038/s41564-020-0712-2
* Du S et al. Cryo-EM structure of severe fever with thrombocytopenia syndrome virus. Nat Commun 14:6333 (2023) doi:10.1038/s41467-023-41804-7
* Sun Z et al. Architecture of severe fever with thrombocytopenia syndrome virus. Protein Cell 14:914-918 (2023) doi:10.1093/procel/pwad019
* PubMed ids linked to this entry: 21917929, 26912609, 28572385, 37038326, 37816705, 32341479
